Reaction: reduced [NADPH--hemoprotein reductase] + beta-myrcene + O2 = oxidized [NADPH--hemoprotein reductase] + (4R)-ipsdienol + H2O
Not balanced or not checked.

The same reaction in each source database:
- Rhea: beta-myrcene + reduced [NADPH--hemoprotein reductase] + O2 = (4R)-ipsdienol + oxidized [NADPH--hemoprotein reductase] + H2O + H(+)

Names: ipsdienol synthase
EC numbers: 1.14.14.31 (ipsdienol synthase)
Source identifiers: Rhea 24220
MetaNetX MNXR166333
